Sildenafil Counteracts the In Vitro Activation of CXCL-9, CXCL-10 and CXCL-11/CXCR3 Axis Induced by Reactive Oxygen Species in Scleroderma Fibroblasts
Sildenafil Counteracts the In Vitro Activation of CXCL-9, CXCL-10 and CXCL-11/CXCR3 Axis Induced by Reactive Oxygen Species in Scleroderma Fibroblasts. Cristina Antinozzi, et al. Biology (Basel). 2021 Jun;10(6):491. PMC8229934, F5

Suggested mechanism of action of sildenafil on SSc fibroblasts. After a pro-oxidant stimulus, the cell activates intracellular pathways that rapidly induce both the translocation of the CXCR3 receptor on the plasma membrane and the phosphorylation of downstream signaling molecules such as STAT1, JNK and p38MAPK. These proteins adapt the DNA response inducing the expression and release of the pro-inflammatory chemokines CXCL-9, CXCL-10 and CXCL-11. The binding of these chemokines to the specific receptor CXCR3 on the plasma membrane increases and amplifies the pro-inflammatory response towards autocrine/paracrine action and recruits CXCR3+ immune cells to tissue damage. The action of sildenafil results in an impairment of CXCR3 recruitment on the plasma membrane and in the counteraction of the transduction pathway responsible for chemokines expression and release. This can determine the reduction of the inflammatory activation loop at the site of damage.

Candidate Homo sapiens genes, from OCR of the figure and alias matching: STAT1, CXCL9, CXCL10, CXCL11, CXCR3
